Reaction: Oxygen + 4 H+ + 4 e- <=> 2 H2O
KEGG reaction R11886

## Equation
Oxygen + 4 H+ + 4 e- <=> 2 H2O

## Compounds
* H2O (C00001, H2O)
* Oxygen (C00007, O2)
* H+ (C00080, H)
* e- (C05359)

## Enzymes
* quinol oxidase (electrogenic, proton-motive force generating) (EC 7.1.1.7)

## Comment
* the second step of two-step reaction (see R11325, R11885+R11886)
